Caption: Last steps of the macrolide biosynthesis in Streptomyces venezuelae.
Paper: Characterization of the Glycosyltransferase DesVII and Its Auxiliary Partner Protein DesVIII in the Methymycin/Pikromycin Biosynthetic Pathway. Svetlana A. Borisova, et al. Biochemistry. ;49(37):8071-8084. PMC2939310, SF1
Pathway figure: Last steps of the macrolide biosynthesis in Streptomyces venezuelae
